Relations of Homo sapiens SPON1 in Comparative Toxicogenomics Database, through Pathway Commons
Gene-to-gene relations here were derived automatically, often by joining two papers through a shared chemical. They need not mean that one gene acts on the other.

SPON1 has its expression controlled by INS [PMID 28628672]; NOG [PMID 27188386]; TGFB1 [PMID 30165855].
SPON1 is affected by 17beta-estradiol [PMID 17404688, 30165855]; 3-isobutyl-1-methyl-7H-xanthine [PMID 28628672]; 5-fluorouracil [PMID 15205334]; 8-Br-cAMP [PMID 20147733]; Aflatoxin B2 alpha [PMID 30157460]; Arsenic Trioxide [PMID 26705709]; BKM120 [PMID 36139627]; CGP 52608 [PMID 28238834]; Licochalcone B [PMID 33647349]; N(alpha)-methyl-L-tryptophan [PMID 31054353]; O-methyleugenol [PMID 32234424]; Zinc deficiency [PMID 18316168]; aflatoxin B1 [PMID 28458013, 30157460, 32234424]; all-trans-retinoic acid [PMID 21934132]; aristolochic acid A [PMID 33212167]; azathioprine [PMID 19192274]; benzo[a]pyrene [PMID 27901495, 30157460]; benzo[e]pyrene [PMID 30157460]; cytarabine [PMID 21198554]; dexamethasone [PMID 28628672]; dorsomorphin [PMID 27188386]; doxorubicin [PMID 15205334, 29803840, 30031762]; entinostat [PMID 26272509, 27188386]; indometacin [PMID 28628672]; mercury dibromide [PMID 26272509, 27188386].
SPON1 is affected by methapyrilene [PMID 30157460]; methotrexate [PMID 19192274]; methylmercury chloride [PMID 28001369]; p-chloromercuribenzoic acid [PMID 26272509, 27188386]; perfluorodecanoic acid [PMID 32916415]; perfluorohexanesulfonic acid [PMID 32916415]; perfluorononanoic acid [PMID 32916415]; perfluoroundecanoic acid [PMID 32916415]; phenylmercury acetate [PMID 26272509, 27188386]; progesterone [PMID 17404688]; sodium arsenite [PMID 28589171, 29301061]; sodium aurothiomalate [PMID 19192274]; sotorasib [PMID 36139627]; trametinib [PMID 36139627]; triadimefon [PMID 26705709]; trichostatin A [PMID 26272509, 27188386]; triclosan [PMID 30510588]; valproic acid [PMID 24383497, 25979313, 26272509, 27188386, 28001369, 29154799].
SPON1 is in a complex with RORA.